# Influenza, inactivated, whole virus
KEGG drug group DG00674

## Members
- D04536  Influenza virus vaccine (USP)  <US>
- D05182  Influenza HA vaccine (JP18)  <JP>

## Comment
- ATC code: J07BB01
